Erythrodiol + Oxygen + [Reduced NADPH---hemoprotein reductase] <=> Oleanolic aldehyde + [Oxidized NADPH---hemoprotein reductase] + 2 H2O
KEGG reaction R10922

## Equation
Erythrodiol + Oxygen + [Reduced NADPH---hemoprotein reductase] <=> Oleanolic aldehyde + [Oxidized NADPH---hemoprotein reductase] + 2 H2O

## Compounds
H2O (C00001, H2O)
Oxygen (C00007, O2)
[Reduced NADPH---hemoprotein reductase] (C03024)
[Oxidized NADPH---hemoprotein reductase] (C03161)
Erythrodiol (C20945, C30H50O2)
Oleanolic aldehyde (C20946, C30H48O2)

## Substrate-product pairs
Erythrodiol / Oleanolic aldehyde (RC00893)

## Enzymes
beta-amyrin 28-monooxygenase (EC 1.14.14.126)
Transferred to (EC 1.14.13.201)

## Comment
the second step of three-step reaction (see R10924, R10921+R10922+R10923)

## Cross-references
RHEA: 43079
